MNXR178464: RXN0-5459.c

Reaction: CPLX0-7739 (MNXM507154) = EG12235-MONOMER (MNXM511692) + antimonous acid (MNXM735893)
Not balanced or not checked.
Compounds:
- CPLX0-7739 (MNXM507154; seedM:cpd29145)
- EG12235-MONOMER (MNXM511692; seedM:cpd29238)
- antimonous acid (MNXM735893; chebi:49870), H3O3Sb, charge 0, SMILES [H]O[Sb](O[H])O[H]

The same reaction in each source database:
- ModelSEED rxn28723 (RXN0-5459.c): Antimonite + EG12235-MONOMER = CPLX0-7739
